Prohibitin as the Molecular Binding Switch in the Retinal Pigment Epithelium
Prohibitin as the Molecular Binding Switch in the Retinal Pigment Epithelium. Srinivasa R. Sripathi, et al. Protein J. ;35(1):1-16. PMC5155442, Figure 8

Prohibitin bindings and up/down stream regulations are shown. Basic amino acids of N-terminus may catalyze PI3K pathway by PIP3 binging, whereas C-terminus cardiolipin binding may have a role as an anti-apoptotic signaling by mtDNA binding.

Automatic matches of the figure's words to Homo sapiens gene names (unchecked): HDAC4, HDAC7, SIRT5, SIRT4, TP53, E2F7, ACTA2, HDAC9, HDAC5, SIRT2, E2F1, ACTA1, SIRT3, SIRT1, ACTG2, HDAC6, HDAC3, PIK3R4, PIK3CA, PIK3CB, ACTB, ACTC1, ACTG1, E2F2, E2F3, SIRT6, HDAC1, PIK3R6, PIK3R5, SIRT7, PIK3CG, PIK3R3, E2F8, PIK3CD, E2F5, E2F6, E2F4, HDAC10, HDAC2, HDAC11, HDAC8
